Regulon: RIM101 regulon
Organism: Candida albicans SC5314
Source: YEASTRACT+ (part 3 of 4)
Targets: 4099 genes: 4 with DNA binding evidence, 4099 with expression evidence, 4 with both
Sign: positive means that the factor raises the gene's expression
Systematic name: C1_14340C_A
Product: alkaline-responsive transcriptional regulator

NanoString wt vs TF mutant (indirect evidence; PMID 25693184). Strain SC5314. Condition: Spider medium. Genes negatively regulated (29):
AOX2, C2_07630C_A, C6_03370W_A, C6_04420W_A, CAT1, DDR48, ECM331, FDH1, FTR1, GAP2, GCA2, GNP1, HSP104, HSP70, PCK1, PGA17, PGA25, PGA7, PHR2, PIL1, PIR1, RBR1, RBR2, RBT1, RBT5,
RTA3, SCW4, SIT1, SOD4

RT-PCR - wt vs TF mutant (indirect evidence; PMID 28542528). Strain SC5314. Condition: YPD pH6. Genes positively regulated (1):
CHT2

RT-PCR - wt vs TF mutant (indirect evidence; PMID 28542528). Strain SC5314. Condition: YPD pH8. Genes positively regulated (1):
CHT2

RT-PCR - wt vs TF mutant (indirect evidence; PMID 28542528). Strain SN152. Condition: YPD medium, pH 8.0 (alkaline stress). Genes positively regulated (1):
CHT2

RT-PCR - wt vs TF mutant (indirect evidence; PMID 28542528). Strain SN152. Condition: Acidic stress (YPD + pH 6.0). Genes positively regulated (1):
CHT2

RNA-seq - wt vs TF mutant (indirect evidence; PMID 29311085). Strain CAI4. Condition: Alkaline stress (pH 7.6). Genes positively regulated (5):
ADH2, C7_04340C_A, tW(CCA)2, C2_00670C_A, C1_13150W_A

RNA-seq - wt vs TF mutant (indirect evidence; PMID 29311085). Strain CAI4. Condition: Alkaline stress (pH 7.6). Genes negatively regulated (16):
C2_05310C_A, C4_02240C_A, HUB1, CR_06310W_A, C7_02760W_A, C3_01270W_A, C1_13530W_A, C1_04250C_A, C4_04540C_A, CR_07970C_A, CR_07930C_A, C4_04940W_A, C1_13460W_A, C4_06320C_A, C4_01330W_A, C6_02080W_A

RT-PCR - wt vs TF mutant (indirect evidence; PMID 29311085). Strain CAI4. Condition: Alkaline stress (pH 7.6). Genes positively regulated (2):
HSP90, IPT1

RT-PCR - wt vs TF mutant (indirect evidence; PMID 15554973). Strain SC5314. Condition: Alkaline pH (8.0). Genes positively regulated (43):
ALS1, ALS3, ARG1, ATO2, C4_02510W_A, CDR1, CDR11, CFL2, CRH11, CSA1, CTR1, DIP5, ECE1, ECM21, ENA2, FET34, FRP1, FRP2, GAP1, GDH3, GPX2, HGT2, HIS1, HMX1, HOL4,
HWP1, HYR1, IHD1, KRE6, MUP1, OPT4, PGA10, PGA7, PHO89, PHR1, PRA1, PUT1, RBT1, RIM101, SIT1, SOD1, YWP1, ZRT101

Microarray analysis - WT vs TF Deletion (indirect evidence; PMID 18627379). Strain CJN793. Condition: RPMI 1640 was inoculated from a YPD overnight culture to an initial OD₆₀₀ of 0.05, incubated at 37 °C, and cells were harvested by vacuum filtration at OD₆₀₀ = 1. Transcription factor gene deletion in Δnrg1 mutant. Genes negatively regulated (164):
ADE2, AMO2, APT1, BAT21, BAT22, C1_01950C_A, C1_02800W_A, C1_03540C_A, C1_03830C_A, C1_04470C_A, C1_04600C_A, C1_05010C_A, C1_06070W_A, C1_06840C_A, C1_07060C_A, C1_08520C_A, C1_12610W_A, C1_12680W_A, C2_02360C_A, C2_02710C_A, MNN42, C2_04730W_A, C2_05640W_A, C2_05840W_A, C2_06890C_A,
C2_06950C_A, C2_07220W_A, C2_07630C_A, C2_07760W_A, C2_07800W_A, C2_08160C_A, C2_09500W_A, C2_09820W_A, C3_00340W_A, C3_01440C_A, C3_01850W_A, C3_03440C_A, C3_04210W_A, C3_04620C_A, C3_07390C_A, C3_07590W_A, C4_00530C_A, SMF11, C4_03730C_A, C4_04130W_A, C4_04190C_A, C4_04560C_A, C4_05310W_A, C4_05850C_A, C4_05900C_A,
C4_06710W_A, C5_00030W_A, C5_00130C_A, C5_00820W_A, C5_01050C_A, C5_01110W_A, C5_01420W_A, C5_03850W_A, C5_04290C_A, C5_04390C_A, C5_04530W_A, C5_05250C_A, C6_01210W_A, C6_01870C_A, C6_01980C_A, C6_02370C_A, C6_02420W_A, C6_02480W_A, C6_02560W_A, C6_03180C_A, EMF1, C6_03730C_A, C6_03950C_A, C7_01020C_A, C7_01350C_A,
C7_01380W_A, C7_01390W_A, C7_02100W_A, C7_02120C_A, C7_02660C_A, C7_03030W_A, CRZ2, CR_00570W_A, PRP40, CR_01370C_A, CR_02700W_A, CR_03400W_A, CR_03600C_A, CR_06850C_A, CR_07350W_A, CR_07670W_A, CR_08400C_A, CR_09310W_A, CR_10200W_A, CR_10280W_A, CR_10470C_A, CSP37, DAL81, DAO2, DOT5,
DUR3, EGD2, FCY23, FET99, GCS1, GCY1, GDS1, GIM5, GLX3, HIS1, HRT2, IDP1, IMG2, JEN2, LEU2, LEU4, LPG20, LYS22, MET10, MET14, MET18, MET3, MNN1, MNN15, MNN24,
MRP2, MRP7, MRPL27, MRPL40, MRPL6, MSS51, NEP1, PAM18, PHO113, PRE1, PRP39, PUS7, RBR1, RBR2, RCE1, REX2, RPC40, RPS27A, SAH1, SAM2, SCO1, SDH4, SOU2, SSA2, SSC1,
STP1, SUI2, SUV3, TFS1, THR4, TIM10, TIM8, TOM40, TOM6, TTR1, URA5, VPS22, YHM1, ZCF3

Microarray analysis - WT vs TF Deletion (indirect evidence; PMID 18627379). Strain CJN793. Condition: RPMI 1640 was inoculated from a YPD overnight culture to an initial OD₆₀₀ of 0.05, incubated at 37 °C, and cells were harvested by vacuum filtration at OD₆₀₀ = 1. Transcription factor gene deletion in Δnrg1 mutant. Genes positively regulated (193):
ADH3, AFG1, ALS3, APE3, ARG1, ATS1, BNI1, C1_00270W_A, C1_00830W_A, HOT1, C1_03120W_A, C1_04790W_A, C1_05450W_A, C1_05540C_A, C1_05950C_A, C1_06320W_A, C1_06360W_A, C1_07640C_A, C1_10230C_A, C1_10360C_A, C1_11200W_A, C1_11510C_A, C1_11670W_A, C1_11720W_A, C1_11940C_A,
C1_14190C_A, C2_00230W_A, C2_00690W_A, C2_02050C_A, C2_04340C_A, C2_08660C_A, C2_09110C_A, C2_09760W_A, C2_09870W_A, C2_09880C_A, C3_00030C_A, C3_00130C_A, EIS1, C3_01020W_A, C3_03230C_A, DNF1, C3_04720C_A, C3_05410W_A, C3_07740W_A, C3_07910W_A, C3_07920W_A, C4_00050W_A, C4_00100C_A, C4_01720C_A, C4_02510W_A,
C4_03680C_A, C4_03770W_A, C4_04760C_A, C4_05400C_A, NUM11, C4_06950W_A, MNN46, C4_07260W_A, C5_00060C_A, DNF2, C5_02680W_A, C5_03800W_A, C5_03960W_A, C5_04960W_A, C6_02660C_A, C6_03150C_A, C7_00680W_A, C7_01130C_A, C7_01500W_A, C7_01910C_A, C7_02290W_A, C7_02420C_A, C7_02430C_A, C7_04280C_A, CBP1,
CDC20, CDC5, CDR1, CFL1, CFL11, CFL2, CHS1, CHT2, CPA2, CPY1, CR_00060C_A, VHR1, CR_01720W_A, BIO3, FRK1, CR_02430C_A, CR_02460W_A, CR_03020C_A, CR_03240C_A, CR_03690W_A, CR_04150W_A, CR_07110C_A, CR_07220C_A, CR_07910C_A, CR_07920W_A,
CR_09100C_A, CR_10610C_A, CR_10800C_A, CSA1, CSA2, CSP2, CTR2, DBF2, ECE1, ENA2, ENG1, ERG7, EXO84, FAA2-3, FAB1, FET31, FGR34, FGR43, FLO9, FRP1, FRP2, FTH1, GDI1, GIT2, GYP5,
HAP2, HGT1, HGT18, HMX1, HOL4, HST2, HYR1, HYR3, IHD1, IPT1, IQG1, IST2, KIN3, KIP2, LAP3, LEM3, LSP1, MDG1, MNN14, MNN4, MRV2, MYO2, NCR1, NIP100, NRG2,
PGA31, PGA4, PGA54, PGA7, PHR1, PLB5, PPS1, PTH1, RAD51, RBT1, RBT5, RDH54, RFX2, RIB5, RIM101, RPM2, RSR1, RTA4, SAL6, SAP5, SEC5, SGE1, SKN1, SNG3, SOD5,
SPT6, SUR7, TAF145, TERT, TFB3, THI13, THI6, TOM1, TOR1, TPS2, TRM12, UGT51C1, USO6, VID27, VPS41, YCK2, ZCF20, CR_01860W_A

NanoString wt vs TF mutant (indirect evidence; PMID 25693184). Strain SC5314. Condition: Spider medium. Genes positively regulated (45):
ADH5, ALS1, ALS2, ALS4, C1_05540C_A, C1_08610C_A, ZRT3, C2_08620W_A, C3_01540W_A, C7_01510W_A, CDR1, CHT2, CRH11, CSA1, DFG5, ECE1, EFG1, ENA2, FAV2, FRP1, FRP2, HGT7, HWP1, HYR1, IFD6,
MRR2, PGA13, PGA48, PHO89, PHR1, PRA1, RHR2, RIM101, RNR22, SAP1, SAP4, SAP5, SAP6, SOD5, SOD6, TEC1, YHB1, YWP1, ZRT101, ZRT2

NanoString wt vs TF mutant (indirect evidence; PMID 25693184). Strain SC5314. Condition: Kidney 24h. Genes positively regulated (32):
ALS2, ZRT3, C2_08620W_A, C3_01540W_A, CDR1, CRH11, CSA1, ECE1, ECM4, ENA2, FAV2, FRP2, HWP1, IFD6, PGA13, PGA48, PHO89, PHR1, PRA1, RIM101, RNR22, SAP1, SAP4, SAP5, SAP6,
SAP9, SCW11, SOD5, SOD6, TEC1, YWP1, ZRT101

RNA-seq - wt vs TF overexpression (indirect evidence; PMID 29311085). Strain CAI4. Condition: Acidic pH (4.0). Genes positively regulated (104):
AAF1, BAT21, BUL1, C1_00090W_A, C1_00100C_A, C1_02970W_A, C1_03750W_A, C1_04790W_A, C1_05950C_A, C1_06120C_A, C1_07280C_A, C1_08240C_A, PPR13, C1_09390W_A, C1_10820C_A, C1_14320C_A, C1_14630C_A, C2_02930C_A, C2_05020W_A, C2_06480W_A, C2_06570C_A, C2_06650C_A, C2_06750C_A, C2_06760C_A, HSH49,
C2_07270W_A, C2_07410W_A, C2_07910C_A, RHA1, C2_10130W_A, C3_00440W_A, C3_00500C_A, C3_01570W_A, C3_01780C_A, C3_01950C_A, C3_03110W_A, C3_03860W_A, C3_05290C_A, C3_07450C_A, C3_07880C_A, C3_07920W_A, C3_07940W_A, C4_00060W_A, C4_04350W_A, C4_04920W_A, C4_05590W_A, C4_06710W_A, C4_06960W_A, C5_00050W_A, C5_03150W_A,
C5_03770C_A, C5_04350C_A, C5_05010W_A, C6_01360W_A, C6_01870C_A, C6_03320W_A, C7_00310C_A, C7_00590W_A, C7_01190W_A, C7_02600C_A, C7_02610C_A, CHT3, CR_01100C_A, CR_01550C_A, CR_05910W_A, CR_10040W_A, CR_10310W_A, CR_10810C_A, SMD1, DAD4, DFR1, DQD1, DUS4, ECM15, ERG11,
FCY2, FGR39, FGR43, FMA1, HNT2, MEP1, MEP2, MET16, MIH1, MUQ1, NAG3, ORF298, PDX3, PGA10, PGA26, PGA38, PGA45, PGA57, PLB4.5, QDR3, RHR2, SFU1, SLC1, SYG1, TIM13,
TOK1, TPO5, C5_02950C_A, C1_07290W_A

RNA-seq analysis - WT vs TF Deletion (indirect evidence; PMID 29311085). Strain SC5314. Condition: Grown in SC medium buffered at pH 7.6 with HEPES buffer at 30 ºC with agitation until reaching na OD600 of 0.6-0.8. Transcription factor gene deletion. Genes negatively regulated (1131):
AAH1, ABC1, ADH3, ADH4, ADH5, AGT1, AGP3, AKR1, ALK2, ALR1, ANT1, AOX1, AOX2, APN2, AQY1, ARD, ARG81, ARR3, ARV1, ASM3, ASR1, ATO6, AUR1, AVT7, AXL2,
BGL2, BMS1, BMT3, BMT4, BMT5, BMT7, BTA1, BTS1, BUD22, C1_00030C_A, C1_00200C_A, C1_00520W_A, C1_00540C_A, C1_00570C_A, C1_00580W_A, C1_00760W_A, TRI1, C1_01040W_A, C1_01130W_A, C1_01210W_A, C1_01340C_A, C1_01510W_A, C1_01610C_A, C1_01750W_A, C1_01820C_A,
C1_02090C_A, C1_02220C_A, C1_02450C_A, MNN43, C1_02730W_A, C1_02900C_A, C1_02950W_A, C1_03330C_A, C1_03400W_A, C1_03600W_A, C1_03790C_A, C1_03830C_A, C1_03840W_A, C1_03910C_A, C1_03990W_A, IFD1, C1_04040C_A, C1_04120C_A, C1_04280C_A, C1_04460C_A, C1_04470C_A, C1_04510W_A, C1_04580C_A, C1_04700C_A, C1_04710C_A,
C1_04850C_A, C1_04940C_A, C1_05010C_A, C1_05220C_A, C1_05330C_A, C1_05360C_A, C1_05520W_A, C1_05650W_A, C1_05690C_A, C1_05730W_A, C1_05920W_A, C1_05970W_A, C1_06000W_A, C1_06160W_A, C1_06380C_A, C1_06400C_A, C1_06430C_A, C1_06440C_A, C1_06480C_A, C1_06500W_A, C1_06540C_A, C1_06620C_A, C1_06800W_A, C1_06860W_A, C1_06870C_A,
C1_06910C_A, RTT102, C1_07160C_A, C1_07220W_A, C1_07570C_A, C1_07790C_A, C1_07950C_A, C1_07960W_A, C1_07980C_A, C1_07990C_A, C1_08630W_A, C1_08730W_A, C1_08890C_A, C1_08960W_A, C1_09040C_A, C1_09110W_A, MNN47, C1_09210C_A, C1_09220W_A, C1_09300C_A, C1_09310C_A, C1_09320C_A, C1_09330W_A, C1_09340C_A, C1_09540W_A,
C1_09550W_A, C1_09710C_A, C1_09770W_A, C1_09840C_A, C1_09910C_A, HNV1, C1_10110W_A, C1_10170W_A, C1_10250C_A, C1_10340W_A, C1_10440W_A, C1_10580C_A, TCB1, C1_10880W_A, C1_10890C_A, C1_10950C_A, C1_10960W_A, C1_11000C_A, C1_11010C_A, C1_11020W_A, C1_11050W_A, C1_11080W_A, C1_11140W_A, C1_11260C_A, C1_11270W_A,
C1_11370C_A, C1_11390W_A, C1_11410C_A, C1_11510C_A, C1_11530C_A, C1_11570W_A, C1_11890W_A, C1_11910W_A, C1_12090C_A, C1_12330W_A, C1_12370W_A, C1_12570C_A, C1_12580W_A, C1_12670C_A, C1_12680W_A, C1_12700W_A, C1_12720C_A, C1_12750C_A, C1_12920C_A, C1_12930C_A, C1_12940C_A, C1_12990W_A, C1_13000W_A, C1_13130C_A, C1_13240W_A,
C1_13250W_A, C1_13290W_A, C1_13330C_A, C1_13370W_A, C1_13380W_A, C1_13390W_A, C1_13430C_A, C1_13560W_A, C1_13590W_A, C1_13600W_A, C1_13690C_A, SMF13, ZMS1, C1_14030W_A, C1_14050C_A, C1_14330W_A, CIS301, C2_00090W_A, C2_00410C_A, C2_00420W_A, C2_00620C_A, C2_00640W_A, C2_00750W_A, C2_00760C_A, C2_00770W_A,
C2_00920W_A, C2_00940W_A, C2_01050W_A, C2_01060C_A, C2_01240C_A, C2_01660C_A, C2_01930C_A, ZRC1, C2_02220C_A, C2_02230C_A, C2_02300W_A, C2_02360C_A, C2_02530W_A, C2_02580W_A, C2_02630W_A, BNA32, ERI1, C2_02910W_A, C2_02920W_A, C2_03000C_A, C2_03150C_A, C2_03170W_A, C2_03420C_A, C2_03500W_A, C2_03570C_A,
MNN42, MNN41, C2_04080W_A, C2_04110W_A, C2_04120C_A, CIS303, C2_04400W_A, C2_04430W_A, C2_04570W_A, C2_04700C_A, C2_04730W_A, C2_04740C_A, C2_04750W_A, C2_05040C_A, C2_05050C_A, C2_05060C_A, C2_05080C_A, C2_05290C_A, C2_05420C_A, C2_05570C_A, C2_05580W_A, C2_05750W_A, C2_05770W_A, C2_05820W_A, C2_05830C_A,
C2_05840W_A, C2_05860C_A, C2_05980C_A, C2_06030W_A, C2_06350C_A, C2_06440C_A, C2_06520C_A, C2_06530W_A, CIS302, C2_06560W_A, C2_06610C_A, C2_06660W_A, C2_06850W_A, C2_07020C_A, C2_07040W_A, C2_07280W_A, C2_07360W_A, C2_07580W_A, C2_07690W_A, C2_07760W_A, C2_07840W_A, C2_07920W_A, C2_08090W_A, C2_08170W_A, C2_08180C_A,
C2_08260W_A, C2_08330W_A, C2_08350C_A, C2_08420W_A, C2_08990C_A, C2_09050C_A, C2_09310C_A, C2_09480W_A, C2_09500W_A, C2_09570C_A, C2_09660W_A, C2_09820W_A, C2_09880C_A, C2_10000C_A, C2_10020C_A, C2_10070W_A, C2_10120W_A, ECS1, C2_10160W_A, MET32, C2_10300C_A, C2_10720C_A, C2_10730W_A, C2_10810W_A, C3_00050C_A,
C3_00300W_A, C3_00310C_A, C3_00360W_A, C3_00470W_A, C3_00510W_A, C3_00640W_A, C3_00660W_A, MNE1, C3_01150C_A, C3_01220W_A, C3_01230C_A, C3_01310W_A, C3_01430W_A, C3_01540W_A, C3_01560W_A, SCM3, C3_01940C_A, C3_02040C_A, C3_02350W_A, C3_02390W_A, C3_02660W_A, C3_02690C_A, C3_02710W_A, C3_02750W_A, C3_02790W_A,
C3_02840W_A, C3_02850C_A, C3_02870C_A, C3_03460C_A, C3_03740W_A, C3_03840C_A, C3_03980C_A, C3_04190W_A, C3_04210W_A, C3_04230W_A, C3_04260W_A, C3_04330C_A, C3_04350C_A, C3_04510W_A, C3_04650W_A, C3_04840C_A, NUS1, C3_05020W_A, C3_05060W_A, C3_05080W_A, C3_05140C_A, C3_05160C_A, C3_05460W_A, C3_05540C_A, C3_05640W_A,
C3_05660C_A, C3_05820W_A, C3_05900W_A, C3_06040W_A, C3_06160C_A, C3_06260C_A, C3_06370C_A, C3_06390W_A, C3_06410C_A, C3_06420C_A, C3_06520C_A, C3_06530W_A, C3_06660C_A, C3_06680C_A, C3_06760W_A, C3_06950W_A, C3_07070C_A, C3_07130W_A, DRS2, C3_07240W_A, C3_07280C_A, C3_07290W_A, C3_07330W_A, C3_07350W_A, C3_07550C_A,
C3_07590W_A, C3_07650C_A, RAD4, C3_07760C_A, C3_07800C_A, C4_00050W_A, C4_00080C_A, C4_00170W_A, C4_00290C_A, C4_00320C_A, C4_00410W_A, MMM1, C4_00610W_A, C4_00810C_A, C4_00850C_A, C4_00860C_A, SMF11, C4_01120C_A, C4_01130C_A, C4_01220C_A, C4_01230C_A, C4_01240C_A, C4_01290W_A, C4_01340W_A, C4_01500W_A,
C4_01590C_A, C4_01600C_A, C4_01610C_A, C4_01800W_A, C4_01860C_A, C4_01930C_A, C4_02150C_A, HQD2, C4_02260C_A, C4_02650C_A, C4_02660W_A, C4_02680C_A, C4_02700W_A, C4_02720C_A, C4_02740W_A, C4_02880C_A, C4_02930W_A, MGM1, C4_03140C_A, C4_03150W_A, CPD2, C4_03500C_A, C4_03530W_A, C4_03740W_A, C4_03830W_A,
C4_03860C_A, C4_04090C_A, C4_04140W_A, C4_04180C_A, C4_04190C_A, C4_04200C_A, C4_04230W_A, C4_04400C_A, C4_04440W_A, C4_04520W_A, C4_04560C_A, C4_04620C_A, C4_04670C_A, C4_04810C_A, C4_04860W_A, C4_04930C_A, C4_05330C_A, C4_05400C_A, C4_05440C_A, C4_05650W_A, C4_05800C_A, C4_05810W_A, C4_05980C_A, REV1, C4_06040W_A,
C4_06150C_A, C4_06210C_A, C4_06220C_A, C4_06360C_A, C4_06420W_A, C4_06440C_A, TCA17, C4_06470W_A, C4_06660W_A, C4_06690C_A, SEM1, C4_06950W_A, C4_07020C_A, C4_07040W_A, C4_07140W_A, C4_07150W_A, C4_07170C_A, C5_00140C_A, C5_00230C_A, C5_00310C_A, C5_00390C_A, C5_00530W_A, C5_00810C_A, C5_00840W_A, C5_01020C_A,
C5_01090C_A, C5_01200W_A, C5_01260W_A, C5_01430C_A, C5_01440C_A, C5_01560C_A, C5_01710C_A, C5_01730W_A, C5_01880C_A, C5_02200W_A, C5_02280C_A, C5_02310C_A, C5_02320C_A, BUD32, C5_02520W_A, C5_02640W_A, C5_02680W_A, RUT1, C5_03460C_A, C5_03470C_A, C5_03480C_A, C5_03490C_A, C5_03520W_A, C5_03530C_A, C5_03650C_A,
C5_03690W_A, C5_03730W_A, C5_03880C_A, C5_03920C_A, C5_03930C_A, C5_03970W_A, CWC25, C5_04120C_A, C5_04140W_A, C5_04310W_A, C5_04320C_A, C5_04340W_A, C5_04390C_A, C5_04840C_A, C5_04900C_A, C5_04910W_A, C5_04940W_A, C5_05020C_A, C5_05180W_A, C5_05210W_A, C5_05510C_A, C6_00270W_A, C6_00380C_A, C6_00490W_A, C6_00630W_A,
C6_00640C_A, C6_00810C_A, C6_01040C_A, C6_01300W_A, C6_01380C_A, C6_01400W_A, C6_01890C_A, C6_01940W_A, CMI1, C6_02200C_A, C6_02230W_A, C6_02250W_A, C6_02290C_A, C6_02350C_A, C6_02420W_A, C6_02480W_A, C6_02660C_A, C6_02680W_A, C6_02760W_A, C6_02950C_A, C6_03110C_A, C6_03260W_A, C6_03310W_A, C6_03440W_A, C6_03590C_A,
C6_03600C_A, C6_03800C_A, C6_04190C_A, C6_04340W_A, C6_04400W_A, C6_04410C_A, C6_04420W_A, C7_00120W_A, C7_00130W_A, C7_00220W_A, C7_00330C_A, C7_00430W_A, C7_00460W_A, C7_00490C_A, C7_00500W_A, C7_00770W_A, C7_00780W_A, GDA100, KEX1, C7_01050W_A, C7_01100C_A, C7_01130C_A, C7_01170C_A, QCE1, C7_01380W_A,
C7_01390W_A, C7_01430C_A, C7_01490W_A, C7_01680C_A, C7_01880C_A, C7_01910C_A, C7_01940C_A, C7_01950W_A, C7_02000C_A, C7_02010C_A, C7_02090C_A, C7_02290W_A, C7_02310C_A, C7_02520W_A, C7_02540W_A, DOA10, C7_03150W_A, C7_03230C_A, C7_03460W_A, C7_03470W_A, C7_03500W_A, C7_03550C_A, C7_03560W_A, C7_03590C_A, C7_03680W_A,
C7_03690W_A, C7_03780C_A, C7_03850W_A, C7_04060W_A, C7_04080C_A, C7_04090C_A, C7_04160W_A, CAN1, CAT8, CCH1, CCW14, CDC50, CEF1, CEK1, CEK2, CFL4, CFL5, CHA1, CHO1, CHR1, CHS2, CHS3, CHS7, CIS2, CKA2,
CLN3, CMP1, CNT, COI1, CPP1, CRG1, CRZ1, CRZ2, CR_00010C_A, CR_00090C_A, CR_00270C_A, CR_00280C_A, CR_00290W_A, CR_00420W_A, CR_00460C_A, CR_00500C_A, CR_00660W_A, CR_00810W_A, CR_01260W_A, CR_01340W_A, CR_01630C_A, ACU1, CR_01710W_A, CR_02030C_A, CR_02060W_A,
CR_02320W_A, CR_02410W_A, CR_02420W_A, CR_02570C_A, CR_02700W_A, CR_02880W_A, ATG13, CR_02940C_A, CR_03190C_A, CR_03300C_A, CR_03310C_A, CR_03320C_A, CR_03360W_A, CR_03580C_A, CR_03670W_A, CR_03710C_A, CR_03780C_A, CR_03930C_A, CR_03940W_A, CR_03980W_A, CR_04110W_A, CR_04160C_A, CR_04220C_A, RON1, CR_04270C_A,
CR_04490C_A, CR_04750W_A, CR_04820W_A, CIS305, CR_05130C_A, CR_05140W_A, CIS304, CR_05370W_A, CR_05680C_A, CR_05710C_A, CR_06020W_A, CR_06030C_A, CR_06060W_A, CR_06100C_A, CR_06380C_A, CR_06500C_A, CR_06550C_A, YBH3, CR_06570C_A, CR_06650C_A, ORC5, CR_07030C_A, CR_07160C_A, CR_07170W_A, CR_07250C_A,
CR_07480W_A, CR_07680C_A, CR_07840C_A, CR_07910C_A, CR_08080W_A, CR_08310C_A, CR_08470W_A, CR_08500W_A, CR_08580C_A, CR_08670C_A, CR_08720W_A, CR_09040W_A, CR_09100C_A, CR_09110C_A, CR_09140C_A, CR_09350C_A, CR_09390C_A, CR_09460C_A, CR_09580C_A, CR_09740W_A, CR_09830W_A, CR_09840C_A, CR_10000C_A, CR_10170C_A, CR_10180W_A,
CR_10420W_A, CR_10470C_A, CSH3, CSI2, CTA4, CTA8, CUP2, CWC22, CYM1, CYS3, CZF1, DAC1, DAG7, DAL5, DAL7, DAL8, DAL81, DAL9, DAP2, DBP2, DBP3, DBP7, DBR1, DDC1, DDI1,
DDR48, DFG10, DFI1, DIM1, DIP2, DIT2, DOT5, DUO1, DUR3, DUR35, EBP1, ECM1, ECM18, ECM331, EHT1, ELA1, ELF1, ENP1, ENP2, ERD1, ERF1, ERG25, ERG3, ERO1, ERV25,
ESA1, EST3, EXM2, FAA2, FAA2-1, FAL1, FAV3, FCY21, FCY24, FDH1, FET3, FET99, FGR13, FGR14, FGR2, FGR28, FGR51, FGR6-3, FIG1, FLC1, FLC2, FLU1, FMO1, FMP45, FRE10,
FRE3, FRE9, FTH1, FTR1, FYV5, GAP2, GAP4, GAP5, GAP6, GCA1, GCA2, GCN4, GCS1, GCY1, GIT1, GIT3, GIT4, GLG2, GLY1, GOA1, GOR1, GPX1, GRE2, GRF10, GRP2,
GSC1, GST1, GST3, GTR1, GZF3, HAC1, HAK1, HAP3, HBR3, HEX1, HFL2, HGC1, HGT10, HGT14, HGT17, HGT19, HGT8, HHT1, HIT1, HNM4, HOS1, HOS2, HRQ2, HSP30, HST6,
HSX11, HUT1, HXT5, IFA21, IFA4, IFF11, IFF8, IFH1, IFM3, IMP4, INO2, IRS4, ISY1, JEN1, KAR9, KCH1, KIP4, KNS1, KRE1, KRE6, KRE9, KRR1, KTI11, KTR2, KTR4,
LAC1, LAS1, LEM3, LEU4, LIP1, LIP4, LIP7, LYS143, LYS144, MAK16, MAM33, MDM34, MDR1, MED22, MED8, MET3, MID1, MIT1, MLC1, MLH1, MNN1, MNN13, MNN15, MNN45, MNT3,
MNT4, MOH1, MRR1, MRT4, MRV1, MRV3, MRV6, MRV8, MSB2, MSS4, MTO1, MUB1, MXR1, NAG4, NAN1, NAP1, NCS2, NIK1, NIP7, NMD3, NOC2, NOC4, NOG1, NOG2, NOP13,
NOP14, NOP15, NOP4, NOP6, NOP8, NSA1, NSA2, OAC1, OCH1, OFD1, OFI1, OLE1, OPT1, OPT5, OPT6, OPT7, OPY2, OST1, OXR1, OYE22, OYE23, PBR1, PCL1, PCL5, PDC12,
PDE2, PDR16, PEA2, PET127, PGA18, PGA22, PGA23, PGA34, PGA39, PGA52, PGA55, PGA56, PGA6, PHHB, PHM7, PHO112, PHO113, PHO13, PHO87, PHR2, PIR1, PLB1, PNG2, POP3, POP4,
POX1, POX18, PPZ1, PRB1, PRC2, PRE1, PRE3, PRM1, PRP3, PRP45, PRP5, PSA2, PTC2, PTP2, PTP3, PTR22, PWP1, PWP2, PZF1, QDR2, RAD7, RAS2, RBD1, RBR1, RBR2,
RBT7, RCE1, REI1, REV3, REX3, RFX1, RHO1, RIM2, RIM8, RLP24, RMP1, RNH1, RNR21, RNY11, ROD1, ROT1, RPC19, RPC53, RPF1, RPF2, RPL82, RPN4, RPP1, RPS27A, RRN11,
RRP15, RRP42, RRP6, RRP8, RRP9, RRS1, RSM22, RTA2, RTA4, SAL6, SAP10, SAP2, SAP3, SAP30, SAP99, SAS10, SCS7, SDA1, SEN2, SEO1, SET6, SFT2, SGE1, SIM1, SKN2,
SKP1, SLD1, SLU7, SLY41, SMF12, SMI1B, SMM1, SNG3, SOF1, SOH1, SPB1, SPB4, SPE2, SPO1, SPO22, SPR28, SPT10, SRD1, SRP40, SSF1, SSP96, SSU1, SSU81, STP1, STP2,
STP4, SUL2, SUN41, THG1, THI13, THI4, TNA1, TPK1, TPO2, TPO4, TPT1, TRP99, TRX2, TRY2, TRY3, TRY4, TVP18, UAP1, UBI4, UGA11, UGA3, UGA33, UGA6, ULP1, URK1,
UTP13, UTP15, UTP18, UTP21, UTP4, UTP5, UTP8, UTR2, VPS24, VPS36, WH11, WSC1, WSC2, XOG1, XUT1, YEA4, YHB4, YMX6, YOR1, YVH1, ZCF1, ZCF14, ZCF25, ZCF26, ZCF29,
ZCF3, ZCF30, ZCF35, ZCF38, ZCF39, ZNC1

RNA-seq analysis - WT vs TF Deletion (indirect evidence; PMID 29311085). Strain SC5314. Condition: Grown in SC medium buffered at pH 7.6 with HEPES buffer at 30 ºC with agitation until reaching na OD600 of 0.6-0.8. Transcription factor gene deletion. Genes positively regulated (1124):
AAP1, AAT1, AAT22, ABP1, ABP2, ACE2, ACH1, ACO1, ACO2, ACP1, ACP12, ACS1, ACS2, ADAEC, ADE1, ADE12, ADE13, ADE17, ADH1, ADK1, ADO1, VIP1, AGE2, AGM1, AHA1,
AHR1, AIP2, ALD5, ALI1, ALO1, ALS1, ALS2, ALS4, ALT1, AMN1, APE3, APL2, APL4, APM1, ARC1, ARC18, ARF1, ARF2, ARG1, ARG3, ARG4, ARG5,6, ARG8, ARH2, ARO1,
ARO10, ARO8, ARP8, ASE1, ASF1, ASH1, ASN1, ATG15, ATM1, ATO1, ATO2, ATP1, ATP14, ATP16, ATP17, ATP18, ATP19, ATP2, ATP4, ATP5, BAS1, BCK1, BCY1, BIO2, BMH1,
BMT1, BNI4, BNR1, BUB1, BUB3, BZZ1, C1_00270W_A, C1_00330C_A, C1_00450C_A, C1_00460W_A, C1_00510W_A, C1_00660C_A, C1_00700W_A, C1_00790W_A, C1_00810W_A, C1_00880W_A, C1_01010W_A, GAC1, C1_01190C_A, C1_01250W_A, C1_01360C_A, C1_01490W_A, C1_01590C_A, C1_01630W_A, C1_01710W_A,
C1_02210W_A, C1_02240W_A, C1_02300W_A, C1_02430C_A, C1_02650W_A, RSC2, C1_02770W_A, C1_02780W_A, C1_03140W_A, ARP7, C1_03360W_A, SIP3, C1_03460C_A, C1_03510C_A, C1_03690W_A, C1_03720C_A, C1_04030W_A, C1_04360C_A, C1_04820C_A, C1_04860W_A, C1_05160C_A, C1_05180C_A, C1_05490C_A, C1_05790W_A, QCR10,
C1_06190C_A, C1_06200W_A, C1_06320W_A, C1_06340W_A, C1_06350W_A, C1_06420C_A, C1_06600W_A, C1_06630W_A, C1_06640C_A, C1_06700W_A, C1_06970C_A, C1_06980C_A, C1_07340W_A, C1_07400C_A, C1_07440W_A, C1_07470C_A, C1_07490C_A, C1_07590C_A, C1_07650W_A, C1_07780W_A, C1_07840W_A, C1_07920W_A, C1_08080C_A, OSH2, C1_08350C_A,
C1_08390C_A, C1_08440C_A, C1_08490W_A, C1_08680C_A, C1_08780W_A, C1_08800W_A, C1_08930C_A, C1_09020W_A, C1_09070W_A, C1_09620C_A, C1_10090C_A, C1_10140C_A, C1_10190W_A, C1_10280C_A, C1_10360C_A, C1_10410W_A, C1_10540C_A, C1_10750C_A, C1_11160C_A, C1_11250W_A, C1_11320C_A, C1_11580W_A, C1_11720W_A, C1_11730W_A, C1_11760C_A,
C1_11850W_A, C1_11860W_A, C1_11920W_A, C1_11940C_A, C1_12180C_A, C1_12240C_A, C1_12250C_A, C1_12710C_A, C1_12740W_A, C1_12860C_A, C1_12900W_A, C1_13060C_A, C1_13260W_A, C1_13790C_A, C1_13810W_A, ATG12, C1_14090W_A, C1_14180W_A, C1_14190C_A, C1_14250C_A, C1_14350W_A, LSM5, C1_14450C_A, C1_14500C_A, C2_00060C_A,
C2_00180C_A, C2_00290W_A, C2_00490W_A, RSC58, C2_00590W_A, C2_00600C_A, C2_00630C_A, C2_00730C_A, RSC4, C2_00860C_A, C2_00870W_A, C2_00880W_A, VPS54, C2_01310W_A, ENT2, C2_01420C_A, C2_01530C_A, C2_01680C_A, C2_01690W_A, C2_01900C_A, C2_01960C_A, ZRT3, C2_02190C_A, C2_02310W_A, C2_02420C_A,
C2_02490C_A, C2_03020C_A, C2_03260W_A, C2_03460C_A, C2_03780C_A, C2_04000C_A, C2_04160W_A, C2_04170C_A, C2_04180C_A, RIM111, C2_04330C_A, C2_04500W_A, C2_04670W_A, C2_04790C_A, C2_04850C_A, C2_04870C_A, C2_04960C_A, C2_05530C_A, ECS2, C2_05640W_A, C2_05760C_A, C2_05880W_A, C2_05960C_A, C2_06200C_A, YHC1,
C2_06740W_A, C2_06800C_A, C2_07180W_A, C2_07190C_A, C2_07390C_A, C2_07540W_A, C2_07550W_A, C2_07640W_A, C2_07650C_A, C2_08020C_A, C2_08030W_A, YCK22, C2_08390W_A, C2_08650W_A, C2_08830W_A, C2_08900W_A, C2_08950W_A, C2_09070C_A, C2_09240C_A, C2_09710C_A, C2_09830C_A, C2_09870W_A, C2_09910C_A, C2_09960W_A, C2_09980W_A,
C2_10060C_A, C2_10170C_A, C2_10460C_A, C2_10800W_A, C2_10850C_A, C2_10860C_A, C3_00120W_A, C3_00130C_A, C3_00140W_A, C3_00150W_A, C3_00210C_A, C3_00680C_A, C3_00730W_A, EIS1, C3_01020W_A, C3_01100W_A, C3_01170W_A, C3_01180C_A, C3_01210C_A, C3_01280W_A, C3_01420C_A, C3_01510W_A, C3_01590W_A, C3_01610W_A, C3_01800C_A,
C3_01820W_A, C3_01900C_A, PMP3, PSP2, C3_02270W_A, C3_02290W_A, C3_02620C_A, C3_02720W_A, C3_02890C_A, C3_03100C_A, DNF1, C3_03270W_A, MSL5, C3_03340C_A, C3_03410C_A, C3_03440C_A, C3_03920W_A, QCR6, C3_04540C_A, C3_04810C_A, C3_04920C_A, C3_05150W_A, C3_05280C_A, C3_05450C_A, C3_05680W_A,
C3_05760W_A, HAL3, C3_05990C_A, C3_06240C_A, C3_06280W_A, C3_06440W_A, C3_06490W_A, C3_06640W_A, C3_06670C_A, TAF12, C3_06860C_A, C3_07110W_A, C3_07170C_A, EVP1, C3_07740W_A, C3_07850W_A, C3_07910W_A, VMA6, C4_00250W_A, C4_00330C_A, C4_00420C_A, C4_00590C_A, YPP1, C4_01020C_A, C4_01140C_A,
C4_01300W_A, C4_01710C_A, C4_01720C_A, C4_01760W_A, C4_01950W_A, C4_02040W_A, C4_02520C_A, C4_02570C_A, C4_02690W_A, C4_03000C_A, C4_03050C_A, C4_03190W_A, AIF1, C4_03680C_A, C4_03690C_A, C4_03700W_A, C4_03720C_A, C4_03770W_A, C4_03810W_A, C4_04110W_A, C4_04160W_A, C4_04330C_A, C4_04380C_A, C4_04500C_A, C4_04720W_A,
C4_04870C_A, C4_04970C_A, C4_05390W_A, C4_05730W_A, C4_05850C_A, C4_05860W_A, C4_06240W_A, C4_06730C_A, C4_06740C_A, C4_07080C_A, C4_07200C_A, C5_00030W_A, C5_00090C_A, C5_00130C_A, C5_00150C_A, C5_00170W_A, C5_00510W_A, UBC13, C5_01220W_A, C5_01490C_A, C5_01960C_A, C5_02040W_A, C5_02190C_A, SRG1, C5_02500C_A,
C5_02510C_A, C5_02780W_A, C5_02850W_A, C5_03140C_A, C5_03170C_A, C5_03290C_A, C5_03440W_A, C5_03550W_A, C5_03780C_A, C5_03830C_A, C5_03870C_A, C5_03960W_A, C5_03980W_A, C5_04410C_A, C5_04550W_A, C5_04640C_A, C5_04870W_A, C5_04950C_A, C5_04960W_A, C5_05000C_A, COR1, C5_05340W_A, C5_05350W_A, C5_05360C_A, C5_05440C_A,
C5_05460C_A, C6_00080C_A, C6_00090W_A, RHT1, C6_00120W_A, C6_00170C_A, C6_00190W_A, NUO3, C6_00210W_A, C6_00290W_A, C6_00700C_A, C6_00710W_A, C6_00760W_A, AIP5, C6_00920W_A, C6_00940C_A, C6_01050W_A, C6_01470W_A, C6_01490C_A, PMP1, C6_01560W_A, C6_01750C_A, C6_02020C_A, C6_02030C_A, SLM2,
C6_02280W_A, C6_02310W_A, C6_02470W_A, C6_02560W_A, VPS9, C6_02740W_A, C6_02790C_A, C6_02940C_A, C6_03070C_A, C6_03130W_A, C6_03180C_A, C6_03360C_A, C6_03370W_A, C6_03470W_A, C6_03740W_A, C6_04050W_A, C6_04100W_A, C6_04110W_A, C6_04140C_A, C6_04250W_A, C6_04290W_A, C6_04560W_A, C6_04650W_A, C7_00030W_A, C7_00070C_A,
C7_00190W_A, C7_00340C_A, C7_00350C_A, C7_00380W_A, C7_00410C_A, C7_00630C_A, INP52, C7_00830C_A, C7_01000C_A, MSC3, C7_01510W_A, C7_01650W_A, C7_01660C_A, C7_02140W_A, C7_02220C_A, C7_02480W_A, C7_02850W_A, C7_03200C_A, C7_03270W_A, C7_03350C_A, C7_03580C_A, C7_03980W_A, C7_04240C_A, C7_04310C_A, CAF16,
CAN2, CAN3, CAP4, CAT2, CBF1, CCS1, CCT8, CDC19, CDC20, CDC21, CDC4, CDC42, CDC47, CDC5, CDR4, CEF3, CEX1, CFL1, CFL11, CFL2, CHS1, CHT2, CIP1, CIT1, CKS1,
CLB2, CMK1, CNH1, COG4, COX13, COX15, COX4, COX5, COX6, COX8, COX9, CPA1, CPA2, CPR6, CRC1, CRM1, CR_00060C_A, CR_00310C_A, CR_00350W_A, CR_00370W_A, CR_00600C_A, CR_00910W_A, CR_01320C_A, BIO4, BIO3,
CR_02390W_A, CR_02430C_A, CR_02440W_A, CR_02470W_A, CR_02620C_A, CR_02670C_A, CR_02690W_A, CR_02930W_A, CR_03020C_A, CR_03250C_A, VHT1, CR_03470W_A, CR_03530W_A, CR_03620C_A, CR_03740C_A, CR_03870W_A, CR_04230W_A, CR_04350C_A, CR_04830C_A, CR_04940W_A, SAP155, CR_05210W_A, CR_05560W_A, MDM36, CR_05760C_A,
CR_06520C_A, CR_06770C_A, CR_06780W_A, CR_07020W_A, CR_07120C_A, CR_07190W_A, CR_07230W_A, CR_07470W_A, CR_08040W_A, CR_08260C_A, CR_08270W_A, CR_08300C_A, CR_08420W_A, CR_08440W_A, CR_08450C_A, UBC9, CR_08610W_A, CR_08710W_A, CR_08900C_A, CR_08930C_A, CR_08980C_A, SLP3, CR_09010C_A, CR_09050C_A, CR_09060W_A,
CR_09330C_A, UBC7, CR_09670C_A, GNP2, CR_10140W_A, VPS3, BPL1, CR_10640W_A, CR_10800C_A, CR_10830C_A, CSA1, CSE4, CSR1, CST20, CTA2, CTA24, CTA26, CTA3, CTF18, CYC1, CYK3, CYR1, CYT1, DAL1, DED81,
DES1, DHH1, DLD2, DNA2, DOS2, DOT1, DPP3, DPS1-1, DRE2, DUR1,2, DUT1, EAF6, ECE1, ECI1, ECM21, ECM38, ECM42, EFB1, EFG1, EFT2, EGD1, EGD2, ENA2, ENA21, ENG1,
ENO1, ENT3, EPL1, ERG10, ERG12, ERG26, ERG6, ERG8, ERG9, EST1, ETR1, FAD2, FAS1, FAS2, FBA1, FCA1, FCR3, FDH3, FESUR1, FET31, FET34, FGR23, FGR32, FGR44, FKH2,
FRE30, FRE7, FRP2, FRP3, FTR2, FUM12, GAL1, GAL10, GAL4, GAL7, GCD11, GCN1, GDI1, GEF2, GGA2, GIT2, GLC7, GLK1, GLK4, GLO1, GLR1, GLX3, GND1, GPA2, GPH1,
GPR1, GRE3, GSP1, GSY1, GUS1, GYP2, HAP41, HAP42, HAT1, HAT2, HCH1, HDA1, HEM13, HEM15, HEM4, HGT1, HGT12, HGT16, HGT2, HGT20, HGT3, HGT5, HGT7, HHF22, HIR1,
HIS1, HNM1, HNT1, HOF1, HOL2, HRK1, HRT2, HSP104, HSP21, HSP60, HSP70, HSP78, HSP90, HST7, HTA2, HTB1, HTS1, HXK2, HYU1, ICL1, IDH1, IDH2, IDP1, IDP2, IFD3,
IFE2, IFI3, IFR1, IFR2, IFU5, ILV3, ILV5, ILV6, INT1, IPP1, IPT1, IQG1, IRO1, ISA1, ISN1, IST2, ITS1, ITS2, KAR2, KEL1, KEM1, KGD1, KGD2, KIC1, KIP2,
KIS1, KIS2, KRS1, KSP1, KSR1, LAB5, LAP3, LAP41, LAT1, LCB4, LEU1, LEU5, LIP8, LMO1, LPD1, LPI9, LSC1, LSC2, LSP1, LTE1, LYS12, LYS4, MAE1, MAL2, MAL31,
MAS1, MCI4, MCM1, MDG1, MDH1, MDH1-1, MDH1-3, MDL1, MDL2, MED15, MED3, MET13, MET6, MFG1, MHP1, MIF2, MIR1, MIS11, MLP1, MMD1, MNN12, MNN14, MNN22, MNN4, MOB1,
MPS1, MRP2, MRPL19, MRV2, MSB1, MSF1, MSH6, MSO1, MTW1, MUM2, MVD, NAB3, NAT2, NCB2, NCP1, NDE1, NDH51, NIT2, NIT3, NPR1, NRG1, NRM1, NRP1, NTH1, NUC2,
NUO1, NUO2, NUP159, OBPA, OFR1, OPI1, OPI3, ORC1, OSH3, OSM2, PAN1, PBS2, PCL7, PCT1, PDA1, PDB1, PDC11, PDR17, PEX13, PEX19, PEX4, PEX6, PFK1, PFK2, PFK26,
PGA30, PGA4, PGA44, PGA48, PGA58, PGA59, PGA63, PGI1, PGK1, PGM2, PHO15, PHO23, PHO4, PHO8, PHO89, PHR1, PIL1, PIN4, PKC1, PKH3, PLB3, PLB5, PLC1, PLD1, PMA1,
PMI1, PMT6, PNP1, POL1, POL2, POL30, POL32, POR1, POS5, POT1, PPH21, PPR1, PRA1, PRD1, PRN1, PRO3, PRP22, PSP1, PST3, PTC1, PTC4, PTC5, PTC6, PTH2, PUT1,
PUT3, PYC2, QCR2, QCR8, QCR9, RAD14, RAD23, RAD53, RAM2, RAS1, RBE1, RBF1, RBT1, RCA1, RDN58, REG1, RER2, RFC1, RGD3, RGS2, RGT1, RHD1, RHD3, RIB5, RIM101,
RIM11, RIP1, RKI1, RME1, ROB1, RPG1A, RPL29, RPL4B, RPN5, RPO21, RPP0, RPP1B, RPP2A, RPS12, RPS16A, RPS28B, RPS30, RRD1, RSP5, RSR1, RTT109, SAH1, SAM2, SAM4, SAM51,
SAP5, SAP6, SBA1, SDH1, SDH12, SDH2, SDS24, SEC21, SEC23, SEC24, SEC26, SEC3, SEC6, SEN1, SER2, SFC1, SFL1, SGO1, SGS1, SGT2, SHE9, SHM1, SHM2, SIN3, SIR2,
SIS1, SKN1, SKN7, SLA1, SMX4, SNF1, SNF2, SNF5, SNG4, SNO1, SOD2, SOD5, SOL3, SPT20, SPT5, SPT6, SRB1, SRP54, SRR1, SRV2, SSA2, SSB1, SSC1, SSN6, STE11,
STE23, STF2, STI1, STT4, SUT1, SWI4, SYS3, TAL1, TAR1, TDH3, TEC1, TEF1, TEF2, TEM1, TES1, TFP1, THR1, THS1, TIM12, TKL1, TLO1, TLO10, TLO11, TLO16, TLO34,
TLO4, TLO5, TLO7, TLO9, TOM40, TOM6, TOM7, TPI1, TPK2, TPO3, TPS2, TPS3, TRR1, TRS33, TRX1, TRY5, TSA1, TSA1B, TUF1, TUP1, TYR1, UBC15, UBC4, UBP13, UGA1,
ULP3, UPC2, URA1, URA3, URA6, URE2, VAC8, VCX1, VID21, VMA11, VMA13, VMA2, VMA7, VMA8, VPS2, VPS23, VPS28, VPS34, VPS4, VPS51, VRP1, WAL1, WHI3, WOR1, WOR2,
WOR4, WSC4, XKS1, YCK2, YCP4, YFH1, YHB5, YHM2, YNK1, YSA1, YTH1, YWP1, ZCF10, ZCF21, ZCF32, ZCF7, ZRT101, ZRT2, ZUO1, ZWF1, tD(GUC)5, tE(UUC)1, tR(UCU)4, tV(UAC)1

RNA-seq analysis - TF Over-expression vs WT (indirect evidence; PMID 29311085). Strain SC5314. Condition: Grown in SC medium buffered at pH 4 with citrate buffer at 30 ºC with agitation until reaching na OD600 of 0.6-0.8. Transcription factor gene overexpression. Genes positively regulated (923):
AAT1, ABC1, ABP140, ACO2, ADE12, ADE13, ADE17, ADE2, ADE4, ADE5,7, ADE6, ADE8, AGP2, AIP2, ALA1, ALO1, ALS1, ALS5, ALS6, ALS9, ARC1, ARD, ARO1, ARO2, ARO3,
